a (Z)-N-(sulfonatooxy)alkanimidothioate = an isothiocyanate + sulfate
Rhea reaction RHEA:69264

Participants:
- a (Z)-N-(sulfonatooxy)alkanimidothioate [(Z)-N-(sulfonatooxy)alkanimidothioate]: CHEBI:183089; formula CNO4S2R, charge -2; SMILES */C([S-])=N/OS(=O)(=O)[O-]
- an isothiocyanate [isothiocyanate]: CHEBI:52221; formula CNSR, charge 0; SMILES *N=C=S
- sulfate: CHEBI:16189; formula O4S, charge -2; SMILES O=S(=O)([O-])[O-]
Reaction SMILES (left to right): */C([S-])=N/OS(=O)(=O)[O-]>>*N=C=S.O=S(=O)([O-])[O-]
Status: approved, chemically balanced.
Cross-references: MetaCyc RXN-8135
Comment: This reaction can occur spontaneously.
General form of 5 reaction(s):
- a (Z)-N-(sulfonatooxy)alkenimidothioate = an alkenyl isothiocyanate + sulfate (RHEA:69268)
- (Z)-3-hydroxypropyl-N-(sulfonatooxy)methanimidothioate = 3-hydroxypropyl isothiocyanate + sulfate (RHEA:69280)
- (Z)-4-methylsufinylbutyl-N-(sulfonatooxy)methanimidothioate = sulforaphane + sulfate (RHEA:69288)
- (Z)-phenyl-N-(sulfonatooxy)methanimidothioate = benzyl isothiocyanate + sulfate (RHEA:69300)
- (Z)-4-methylsulfanylbutyl-N-(sulfonatooxy)methanimidothioate = 4-methylsulfanylbutyl isothionate + sulfate + H(+) (RHEA:69324)

Literature: PMID:11752388, PMID:18987211, PMID:15845404, PMID:19224919
